A lipid-related gene of Danio rerio (LIPID MAPS Proteome Database).

EC Number: 2.3.1.-
Function: Lysophospholipid acyltransferases (LPLATs) catalyze the reacylation step of the phospholipid remodeling pathway also known as the Lands cycle. {ECO:0000250}.
Pathway: Lipid metabolism; phospholipid metabolism.
Similarity: Belongs to the membrane-bound acyltransferase family. {ECO:0000305}.
Subcellular Location: Membrane {ECO:0000305}; Multi-pass membrane protein {ECO:0000305}.
KEGG pathways: Glycerophospholipid metabolism
Reactome pathways: Acyl chain remodelling of PI; Glycerophospholipid biosynthesis
GO function: transferase activity, transferring acyl groups (IEA)
GO process: phospholipid biosynthetic process (IEA)
GO component: integral component of membrane (IEA)
Domains: Membrane bound O-acyl transferase, MBOAT

Together, these records describe mboat7, membrane bound O-acyltransferase domain containing 7 (Danio rerio).